Target: tankyrase 2
Class: enzyme
Family: Poly ADP-ribosylating PARPs and poly(ADP-ribose) glycohydrolase
Genes: human TNKS2; mouse Tnks2; rat Tnks2

Ligands:
- AZ1366 (inhibitor, inhibition; pIC50 8.0; human; PMID 25815142)
- MC2050 (inhibitor, inhibition; pIC50 6.7; human)
- NVP‐TNKS656 (inhibitor, inhibition; pIC50 8.2; human; PMID 23844574)
- OM-1700 (inhibitor, inhibition; pIC50 8.1; human; PMID 32511917)
- RK-287107 (inhibitor, inhibition; pIC50 8.0; human; PMID 30238564)
- basroparib (inhibitor, inhibition; pIC50 8.5; human; PMID 35849876)
- compound 21 [PMID: 34141085] (inhibitor, inhibition; pIC50 7.2; human; PMID 34141085)
- compound 5 [Tomassi et al., 2020] (inhibitor, inhibition, selective; pIC50 9.5; human)